Glycolysis in Mesorhizobium japonicum (strain LMG 29417 / CECT 9101 / MAFF 303099) (Mesorhizobium loti (strain MAFF 303099))

Class: Carbohydrate degradation

Sub-pathway: D-glyceraldehyde 3-phosphate and glycerone phosphate from D-glucose
Step 2 of 4: Glucose-6-phosphate isomerase, gene pgi (mlr5411), UniProt Q98BV5, EC 5.3.1.9
  alpha-D-glucose 6-phosphate = beta-D-fructose 6-phosphate [RHEA:11816]
  Location: Cytoplasm
  Evidence for the pathway: by sequence model

Sub-pathway: D-glyceraldehyde 3-phosphate from glycerone phosphate
Step 1 of 1: Triosephosphate isomerase, gene tpiA (mll0610), UniProt Q98ME7, EC 5.3.1.1
  D-glyceraldehyde 3-phosphate = dihydroxyacetone phosphate [RHEA:18585]
  Location: Cytoplasm
  Evidence for the pathway: by sequence model

Sub-pathway: pyruvate from D-glyceraldehyde 3-phosphate
Step 2 of 5: Phosphoglycerate kinase, gene pgk (mlr3753), UniProt Q98FJ1, EC 2.7.2.3
  (2R)-3-phosphoglycerate + ATP = (2R)-3-phospho-glyceroyl phosphate + ADP [RHEA:14801]
  Location: Cytoplasm
  Evidence for the pathway: by sequence model
Step 3 of 5: 2,3-bisphosphoglycerate-dependent phosphoglycerate mutase, gene gpmA (mlr4643), UniProt Q98DM0, EC 5.4.2.11
  (2R)-2-phosphoglycerate = (2R)-3-phosphoglycerate [RHEA:15901]
  Evidence for the pathway: by sequence model
Step 4 of 5: Enolase, gene eno (mlr0378), UniProt Q98MZ3, EC 4.2.1.11
  (2R)-2-phosphoglycerate = phosphoenolpyruvate + H2O [RHEA:10164]
  Cofactors: Mg(2+)
  Location: Cytoplasm. Secreted. Cell surface
  Function: Catalyzes the reversible conversion of 2-phosphoglycerate (2-PG) into phosphoenolpyruvate (PEP). It is essential for the degradation of carbohydrates via glycolysis.
  Evidence for the pathway: by sequence model
